gria4a (ZFIN:ZDB-GENE-020125-7)
Organism: Danio rerio
Type: Gene Ontology causal activity model

Other statements:
- gria4a (located in dendrite) [direct assay: PMID 15885223]
- gria4a (located in neuronal cell body) [direct assay: PMID 15885223]